A lipid-related gene of Rattus norvegicus (LIPID MAPS Proteome Database).

EC Number: 2.3.1.199
Summary: human homolog is involved in the elongation of long-chain polyunsaturated fatty acids [RGD, Feb 2006]
Catalytic Activity: A very-long-chain acyl-CoA + malonyl-CoA = CoA + a very-long-chain 3-oxoacyl-CoA + CO(2)
Function: Condensing enzyme that catalyzes the synthesis of monounsaturated and polyunsaturated very long chain fatty acids of C16-C20
Pathway: Lipid metabolism; polyunsaturated fatty acid biosynthesis
Similarity: Belongs to the ELO family
Subcellular Location: Endoplasmic reticulum membrane {ECO:0000305}; Multi-pass membrane protein .
Tissue Specificity: Highly expressed in lung and brain
KEGG pathways: Biosynthesis of unsaturated fatty acids; Fatty acid biosynthesis, elongation, endoplasmic reticulum; Fatty acid elongation; Fatty acid metabolism
Reactome pathways: alpha-linolenic acid (ALA) metabolism; alpha-linolenic (omega3) and linoleic (omega6) acid metabolism; Fatty acid, triacylglycerol, and ketone body metabolism; Fatty Acyl-CoA Biosynthesis; Linoleic acid (LA) metabolism; Metabolism; Metabolism of lipids and lipoproteins; Synthesis of very long-chain fatty acyl-CoAs; Triglyceride Biosynthesis
GO function: fatty acid elongase activity (IDA)
GO process: fatty acid elongation, monounsaturated fatty acid (ISS); fatty acid elongation, polyunsaturated fatty acid (IDA); unsaturated fatty acid biosynthetic process (IEA); very long-chain fatty acid biosynthetic process (IDA)
GO component: endoplasmic reticulum (IEA); integral component of membrane (IEA)
Domains: ELO family

Name of this entry: Elovl5, ELOVL fatty acid elongase 5 (Rattus norvegicus).